Pathway figure: Immune-Neuroendocrine Integration at the Adrenal Gland: Cytokine Control of the Adrenomedullary Transcriptome
Paper: Immune-Neuroendocrine Integration at the Adrenal Gland: Cytokine Control of the Adrenomedullary Transcriptome. Stephen J. Bunn, et al. J Mol Neurosci. ;48(2):413-419. PMC3488108, F1
Possible Homo sapiens genes, matched automatically to the figure's text: IFNG, STAT2, STAT3

Caption: Ligand binding to cytokine-specific receptors (TNF-R2, IL-1R, IL-6R and IFNαR) located on the chromaffin cell membrane leads to the activation of multiple, potentially interacting, intracellular pathways. Evidence suggests that each of the illustrated cytokines stimulate MAP-kinase activity. This may involve a single member of the MAP-kinase family, as appears to be the case for IL-6 activation of ERK1/2, or dual activation of ERK1/2 and p38 as occurs following exposure of the chromaffin cells to TNF-α. Activated MAP-kinases may then act upon cytosolic targets such as tyrosine hydroxylase (not illustrated here) and a variety of nuclear transcription factions including AP-1. In addition to the promotion of MAP-kinase activity each cytokine-mediated signaling pathway contains direct transcriptional regulators, NF-κB (p65/p50) in the case of TNF-α or STAT1/STAT2 and STAT3 in the case of IFN-α and IL-6, respectively. As suggested by our existing data describing the profile of TNF-α signaling in chromaffin cells it is likely that these different cytokine-activated pathways have distinct temporal profiles. A critical remaining issue is the investigation of potential interactions both within and between the various cytokine-specific signaling pathways. As discussed in the body of this review recent microarray data indicates that each of the above cytokines increases the expression of an array of genes in the chromaffin cell. While detailed analysis of these data is still ongoing, three functional distinct gene classes are readily apparent. First, each cytokine increases the expression of a specific sub-set of genes the products of which act as immediate, and often inhibitory, regulators of that specific pathway; TNF-α for example increases IκB expression while IL-6 increases that of SOCS3 (not depicted in this figure). Secondly, in agreement with cytokine signaling in other cell types each primary cytokine increases the expression of other cytokines, most notably TNF-α, increases IL-6 mRNA levels probably through NF-κB activation and results in a potential paracrine regulation of the adrenal gland. Such an action may serve to facilitate the controlled propagation of the inflammatory signal through the adrenal tissue. Finally, each cytokine increases the expression of several neuropeptides, which are known to be secretory products of the adrenal medulla. In the case of TNF-α these include VIP, GAL and secretogranin II. The potential role of such neuropeptides is considered in the text and depicted schematically in . The solid lines indicate signaling pathways deduced from published data; the dashed arrows indicate pathways confirmed by non-published data; the doted lines indicate potential pathways deduced from non-published data. ACh, Acetylcholine; AChR, Acetylcholine receptor.
